trichloroethanol:NAD+ oxidoreductase
KEGG reaction R07105

Equation:
Chloral hydrate + NADH + H+ <=> Trichloroethanol + NAD+ + H2O

Compounds:
H2O (C00001, H2O)
NAD+ (C00003, C21H28N7O14P2)
NADH (C00004, C21H29N7O14P2)
H+ (C00080, H)
Chloral hydrate (C06899, C2H3Cl3O2)
Trichloroethanol (C07490, C2H3Cl3O)

Substrate-product pairs:
NAD+ / NADH (RC00001)
Chloral hydrate / Trichloroethanol (RC01734)

Pathways:
Metabolism of xenobiotics by cytochrome P450 (map00980)

Enzymes:
alcohol dehydrogenase (EC 1.1.1.1)

Orthologs:
alcohol dehydrogenase (ADH, K00001): Arabidopsis AT1G32780, AT1G64710, AT5G24760
S-(hydroxymethyl)glutathione dehydrogenase / alcohol dehydrogenase (frmA, ADH5, K00121): human ADH5; budding yeast SFA1; Arabidopsis AT1G22430, AT1G22440, AT4G22110, AT5G42250, HOT5; E. coli frmA
alcohol dehydrogenase 1/7 (ADH1_7, K13951): human ADH1A, ADH1B, ADH1C, ADH7
alcohol dehydrogenase 6 (ADH6, K13952): human ADH6
alcohol dehydrogenase, propanol-preferring (adhP, K13953): budding yeast ADH5, ADH3, ADH2, ADH1; E. coli adhP
alcohol dehydrogenase 4 (ADH4, K13980): human ADH4
